Hedgehog Signaling in the Stomach
Hedgehog Signaling in the Stomach. Daniel Konstantinou, et al. Curr Opin Pharmacol. ;31:76-82. PMC5154826, F2

It is accepted that the major cause of chronic inflammation in the normal, acid-secreting stomach is H. pylori colonization. Upon H. pylori infection, Shh is induced by NFκB and IFNγ, and acts as a chemokine for the recruitment of macrophages to the stomach and the development of gastritis. Cytokines including IL- 1β and TNFα, leads to the loss of Shh, possibly as a consequence of parietal cell atrophy. Based on the Correa model for the development of gastric cancer [84], it is known that inflammation caused by H. pylori infection progresses through the development of atrophic gastritis, metaplasia, dysplasia and eventually cancer. The Hedgehog signaling pathway is aberrantly activated during gastric cancer. MSCs recruited from the bone marrow to the tumor site are a major source of Shh and provide a proliferative stimulus for the epithelium.

Possible Homo sapiens genes, matched automatically to the figure's text: SHH, IFNG, IL1B, MSC
